CTP biosynthesis via de novo pathway in Methylobacterium nodulans (strain LMG 21967 / CNCM I-2342 / ORS 2060)

Class: Pyrimidine metabolism

Sub-pathway: CTP from UDP
Step 2 of 2: CTP synthase, gene pyrG (Mnod_5568), UniProt B8IP92, EC 6.3.4.2
  UTP + L-glutamine + ATP + H2O = CTP + L-glutamate + ADP + phosphate + 2 H(+) [RHEA:26426]
  L-glutamine + H2O = L-glutamate + NH4(+) [RHEA:15889]
  UTP + NH4(+) + ATP = CTP + ADP + phosphate + 2 H(+) [RHEA:16597]
  Regulation: Allosterically activated by GTP, when glutamine is the substrate; GTP has no effect on the reaction when ammonia is the substrate. The allosteric effector GTP functions by stabilizing the protein conformation that binds the tetrahedral intermediate(s) formed during glutamine hydrolysis. Inhibited by the product CTP, via allosteric rather than competitive inhibition.
  Evidence for the pathway: by sequence model
